Proposed model for DspA/E-induced toxicity
Expression of the Bacterial Type III Effector DspA/E in Saccharomyces cerevisiae Down-regulates the Sphingolipid Biosynthetic Pathway Leading to Growth Arrest. Sabrina Siamer, et al. J Biol Chem. 2014 Jun 27;289(26):18466-18477. PMC4140250, FIGURE 9

Proposed model for DspA/E-induced toxicity. DspA/E requires Cdc55-PP2A activity to induce dephosphorylation of Orm proteins as shown by analysis of the Δcdc55 mutant. Upon Orm dephosphorylation, SPT inhibition is enhanced, which in turn leads to LCB depletion. DspA/E-induced growth arrest and alteration of cellular traffic are counteracted in sphingolipid mutants that compensate DspA/E-induced LCB depletion, indicating that it is the LCB depletion that triggers growth arrest and perturbation of cellular traffic.

Text mining of the figure suggests these Homo sapiens genes: SLTM, ORM2, ORM1
